Participants:
- 2-glutathionyl-2-methylbut-3-enal [S-(2-methyl-1-oxobut-3-en-2-yl)glutathione(1−)]: CHEBI:131798; formula C15H22N3O7S, charge -1; SMILES C=CC(C)(C=O)SC[C@H](NC(=O)CC[C@H]([NH3+])C(=O)[O-])C(=O)NCC(=O)[O-]
- NAD(+) [NAD(1−)]: CHEBI:57540; formula C21H26N7O14P2, charge -1; SMILES NC(=O)c1ccc[n+]([C@@H]2O[C@H](COP(=O)([O-])OP(=O)([O-])OC[C@H]3O[C@@H](n4cnc5c(N)ncnc54)[C@H](O)[C@@H]3O)[C@@H](O)[C@H]2O)c1
- H2O [water]: CHEBI:15377; formula H2O, charge 0; SMILES O
- 2-glutathionyl-2-methylbut-3-enoate [S-(2-carboxy-2-methylbut-3-en-2-yl)glutathione(2−)]: CHEBI:131797; formula C15H21N3O8S, charge -2; SMILES C=CC(C)(SC[C@H](NC(=O)CC[C@H]([NH3+])C(=O)[O-])C(=O)NCC(=O)[O-])C(=O)[O-]
- NADH [NADH(2−)]: CHEBI:57945; formula C21H27N7O14P2, charge -2; SMILES NC(=O)C1=CN([C@@H]2O[C@H](COP(=O)([O-])OP(=O)([O-])OC[C@H]3O[C@@H](n4cnc5c(N)ncnc54)[C@H](O)[C@@H]3O)[C@@H](O)[C@H]2O)C=CC1
- 2 x H(+) [hydron]: CHEBI:15378; formula H, charge 1; SMILES [H+]
Reaction SMILES (left to right): [H]C(=O)C(C)(C=C)SC[C@H](NC(=O)CC[C@H]([NH3+])C(=O)[O-])C(=O)NCC(=O)[O-].NC(=O)C1=CC=C[N+]([C@@H]2O[C@H](COP(=O)([O-])OP(=O)([O-])OC[C@H]3O[C@@H](N4C=NC5=C4N=CN=C5N)[C@H](O)[C@@H]3O)[C@@H](O)[C@H]2O)=C1.[H]O[H]>>C=CC(C)(SC[C@H](NC(=O)CC[C@H]([NH3+])C(=O)[O-])C(=O)NCC(=O)[O-])C(=O)[O-].NC(=O)C1=CN([C@@H]2O[C@H](COP(=O)([O-])OP(=O)([O-])OC[C@H]3O[C@@H](N4C=NC5=C4N=CN=C5N)[C@H](O)[C@@H]3O)[C@@H](O)[C@H]2O)C=CC1.[H+].[H+]
Status: approved, chemically balanced.

Enzymes curated in Swiss-Prot (1 proteins, 1 organisms):
- Rhodococcus sp. (strain AD45): isoH, 1-hydroxy-2-glutathionyl-2-methyl-3-butene dehydrogenase (Q9RBP5; experimental; PMID:10094686)

Literature: PMID:10094686

These participants make up RHEA:49608: 2-glutathionyl-2-methylbut-3-enal + NAD(+) + H2O = 2-glutathionyl-2-methylbut-3-enoate + NADH + 2 H(+)
Cross-references: MetaCyc RXN-17594
Comment: RHEA:49608 part of RHEA:12156.
